Bile acid biosynthesis in Clostridium perfringens (strain 13 / Type A)

Class: Lipid metabolism

Member: Bile salt hydrolase/transferase, gene cbh (CPE0709), UniProt P54965, EC 2.3.1.-, 3.5.1.24, 3.5.1.-
  glycocholate + H2O => cholate + glycine [RHEA:19353] PMID:38326608, PMID:7618863
  taurocholate + H2O => cholate + taurine [RHEA:47108] PMID:38326608, PMID:7618863
  taurodeoxycholate + H2O => deoxycholate + taurine [RHEA:47556] PMID:15823032
  glycodeoxycholate + H2O => deoxycholate + glycine [RHEA:47552]
  glycochenodeoxycholate + H2O => chenodeoxycholate + glycine [RHEA:47112]
  taurochenodeoxycholate + H2O => chenodeoxycholate + taurine [RHEA:16309]
  an L-alpha-amino acid + cholate => an N-choloyl-L-alpha-amino acid + H2O [RHEA:79087] PMID:38326608
  an L-alpha-amino acid + taurocholate => an N-choloyl-L-alpha-amino acid + taurine [RHEA:79091] PMID:38326608
  glycocholate + an L-alpha-amino acid => an N-choloyl-L-alpha-amino acid + glycine [RHEA:79095] PMID:38326608
  cholate + L-histidine => L-histidocholate + H2O [RHEA:79099] PMID:38326608
  taurocholate + L-histidine => L-histidocholate + taurine [RHEA:79103] PMID:38326608
  glycocholate + L-histidine => L-histidocholate + glycine [RHEA:79107] PMID:38326608
  cholate + L-arginine => L-arginocholate + H2O [RHEA:79111] PMID:38326608
  taurocholate + L-arginine => L-arginocholate + taurine [RHEA:79115] PMID:38326608
  glycocholate + L-arginine => L-arginocholate + glycine [RHEA:79119] PMID:38326608
  cholate + L-phenylalanine => L-phenylalanocholate + H2O [RHEA:79123] PMID:38326608
  taurocholate + L-phenylalanine => L-phenylalanocholate + taurine [RHEA:79127] PMID:38326608
  Function: Possesses dual functions in bile acid metabolism (PubMed:38326608). Acts as a bile salt hydrolase that catalyzes the deconjugation of glycine- and taurine-linked bile salts, which occurs naturally in the intestines of humans, releasing amino acid residues and deconjugated bile salts (bile acids). Can hydrolyze the amide bond in major human conjugated bile salts, such as glycocholate (GCA), taurocholate (TCA) and taurodeoxycholate (TDCA) (PubMed:15823032, PubMed:38326608, PubMed:7618863). Shows a slight preference for taurine-conjugated bile acids as substrates (PubMed:7618863). Also acts as an amine N-acyltransferase that conjugates a wide variety of amino acids to conjugated and non-conjugated bile acids, thus producing bacterial bile acid amidates (BBAAs) - also named microbially conjugated bile acids (MCBAs) - in the gastrointestinal tract (PubMed:38326608). These BBAAs may facilitate communication between the microbiota and host through the activation of human ligand-activated transcription factors (By similarity).
  Evidence for the pathway: curator inference (PMID:38326608, PMID:7618863)
